Pathway figure: Model of PLB1 transcriptional activation upon loss of Ypk1 or upon disruption to sphingolipid biosynthesis through treatment with myriocin
Paper: Loss of Ypk1, the Yeast Homolog to the Human Serum- and Glucocorticoid-induced Protein Kinase, Accelerates Phospholipase B1-mediated Phosphatidylcholine Deacylation. Beth A. Surlow, et al. J Biol Chem. 2014 Nov 7;289(45):31591-31604. PMC4223355, F9
Automatic matches of the figure's words to Homo sapiens gene names (unchecked): PLB1, PC, ORM1, ORM2, CNA1

Caption: Model of PLB1 transcriptional activation upon loss of Ypk1 or upon disruption to sphingolipid biosynthesis through treatment with myriocin. Left, events occurring in a WT cell in which cell growth is favored. TORC2 and Pkh1/2 phosphorylate and activate Ypk1, which leads to phosphorylation of Orm1/2 and subsequent release from SPT inhibition. This allows sphingolipid synthesis to proceed. The TORC2/Ypk1 signaling pathway predominates over the calcineurin pathway, resulting in only a basal level of PLB1 transcription and a basal level of Plb1-mediated PC turnover. Right, events occurring under conditions promoting cell survival upon loss of YPK1, where the calcineurin signaling pathway predominates and Crz1 is dephosphorylated. Crz1 translocates into the nucleus and elevates PLB1 transcript levels and Plb1-mediated PC turnover. The right panel (gray lines) also indicates elevation of Crz1-activated PLB1 transcription in the presence of myriocin. The dotted line indicates movement into the nucleus. PM, plasma membrane.
